MNXR114052: (2E,6E)-farnesyl diphosphate lyase (cyclizing, (-)-beta-santalene-forming)

Reaction: diphosphate + (-)-beta-santalene = (2E,6E)-farnesyl diphosphate
Mass and charge balanced.
EC numbers: 4.2.3.83 (beta-santalene synthase)

The same reaction in each source database:
- KEGG R10734 ((2E,6E)-farnesyl diphosphate lyase (cyclizing, (-)-beta-santalene-forming)): trans,trans-Farnesyl diphosphate <=> beta-Santalene + Diphosphate
- MetaCyc RXN-12494: (2E,6E)-farnesyl diphosphate => (-)-beta-santalene + diphosphate
- MetaCyc RXN-12517: (2E,6E)-farnesyl diphosphate => (+)-epi-beta-santalene + diphosphate
- Rhea 31431: (2E,6E)-farnesyl diphosphate = (-)-beta-santalene + diphosphate
- ModelSEED rxn22947 ((2E,6E)-farnesyl diphosphate lyase (cyclizing, (-)-beta-santalene-forming); RXN-12494.c; beta-santalene synthase): Farnesyldiphosphate = PPi + H+ + beta-Santalene
